Organism: Gibberella fujikuroi (strain CBS 195.34 / IMI 58289 / NRRL A-6831) (Bakanae and foot rot disease fungus) (Fusarium fujikuroi)

Member: (+)-eremophilene synthase, gene STC3, UniProt S0DX56, EC 4.2.3.164
  (2E,6E)-farnesyl diphosphate = (+)-eremophilene + diphosphate [RHEA:52804] PMID:27294564
  Cofactors: Mg(2+)
  Function: Catalyzes the conversion of (2E,6E)-farnesyl diphosphate (FPP) to yield the bicyclic sesquiterpene eremophilene via a 1,10-cyclization, which requires the abstraction of the pyrophosphate from FPP to yield the (E,E)-germacradienyl cation. The only accepted substrate is farnesyl diphosphate (FPP).
  Evidence for the pathway: curator inference

Pathway: terpenoid biosynthesis (secondary metabolite biosynthesis) in Gibberella fujikuroi (strain CBS 195.34 / IMI 58289 / NRRL A-6831) (Bakanae and foot rot disease fungus) (Fusarium fujikuroi).
